D-galactonate degradation

Source: MetaCyc pathway diagram

Identifier: GALACTCAT-PWY

Processes:
1. D-galactonate => H2O + 2-dehydro-3-deoxy-D-galactonate
   catalysed by: D-galactonate dehydratase (needs or is activated by Mn2+, Mg2+) (inhibited by iodoacetate, Zn2+, Cu2+, p-chloromercuribenzoate, Cd2+, Hg2+); Gad; DgoD
2. 2-dehydro-3-deoxy-D-galactonate + ATP => H+ + 2-dehydro-3-deoxy-D-galactonate 6-phosphate + ADP
   catalysed by: DgoK; LgnF; KdgK
3. 2-dehydro-3-deoxy-D-galactonate 6-phosphate <=> D-glyceraldehyde 3-phosphate + pyruvate
   catalysed by: DgoA; LgnG
